Reaction: (S)-2-Hydroxyglutaryl-CoA (MNXM165358) + trans-glutaconate (MNXM733969) = (2E)-glutaconyl-CoA (MNXM725881) + (S)-2-hydroxyglutarate (MNXM733231)
Not balanced or not checked.
Compounds:
- (S)-2-Hydroxyglutaryl-CoA (MNXM165358; sabiorkM:28278)
- trans-glutaconate (MNXM733969; chebi:36460), C5H4O4, charge -2, SMILES O=C([O-])/C=C/CC(=O)[O-]
- (2E)-glutaconyl-CoA (MNXM725881; chebi:57353), C26H35N7O19P3S, charge -5, SMILES CC(C)(COP(=O)([O-])OP(=O)([O-])OC[C@H]1O[C@@H](N2C=NC3=C2N=CN=C3N)[C@H](O)[C@@H]1OP(=O)([O-])[O-])[C@@H](O)C(=O)NCCC(=O)NCCSC(=O)/C=C/CC(=O)[O-]
- (S)-2-hydroxyglutarate (MNXM733231; chebi:16782), C5H6O5, charge -2, SMILES O=C([O-])CC[C@H](O)C(=O)[O-]

The same reaction in each source database:
- SABIO-RK: (S)-2-Hydroxyglutarate + Glutaconyl-1-CoA = (E)-Glutaconate + (S)-2-Hydroxyglutaryl-CoA

Names: glutaconate CoA-transferase
EC numbers: 2.8.3.12 (glutaconate CoA-transferase)
Source identifiers: SABIO-RK 13023
MetaNetX MNXR131687
